Pathway figure: Hibiscus sabdariffa extract improves hepatic steatosis, partially through IRS-1/Akt and Nrf2 signaling pathways in rats fed a high fat diet
Paper: Hibiscus sabdariffa extract improves hepatic steatosis, partially through IRS-1/Akt and Nrf2 signaling pathways in rats fed a high fat diet. Janjira Prasomthong, et al. Sci Rep. 2022;12:7022. PMC9054782, F6
Text mining of the figure suggests these Homo sapiens genes: FAS, TNF, IRS1

Caption: Schematic summary of the mechanism of action of roselle extract on NAFLD rats induced by high fat diet. Roselle extract inhibits hepatic steatosis via inhibiting de novo lipogenesis pathway leads to decreased lipid accumulation in the liver. Roselle extract prevents the increase of ROS and activates antioxidant protein regulators, against oxidative damage and inflammation in rats fed with a high fat diet. Roselle extract improves insulin resistance and promotes antioxidant properties by partial activating IRS-1/Akt and Nrf2 signal pathways.
